trans-Hex-2-enoyl-CoA reductase
KEGG reaction R06985

Equation
trans-Hex-2-enoyl-CoA + NADPH + H+ <=> Hexanoyl-CoA + NADP+

Compounds
- NADPH (C00005, C21H30N7O17P3)
- NADP+ (C00006, C21H29N7O17P3)
- H+ (C00080, H)
- Hexanoyl-CoA (C05270, C27H46N7O17P3S)
- trans-Hex-2-enoyl-CoA (C05271, C27H44N7O17P3S)

Substrate-product pairs
- NADPH / NADP+ (RC00001)
- Hexanoyl-CoA / trans-Hex-2-enoyl-CoA (RC00052)

Pathways
- Fatty acid elongation (map00062)
- Metabolic pathways (map01100)
- Fatty acid metabolism (map01212)

Modules
- Fatty acid elongation in mitochondria (M00085)

Enzymes
- trans-2-enoyl-CoA reductase (NADPH) (EC 1.3.1.38)
- acyl-CoA dehydrogenase (NADP+) (EC 1.3.1.8)

Orthologs
- mitochondrial enoyl-[acyl-carrier protein] reductase / trans-2-enoyl-CoA reductase (MECR, NRBF1, K07512): human MECR; budding yeast ETR1; Arabidopsis AT3G45770
